# LRAT, lecithin retinol acyltransferase (phosphatidylcholine--retinol O-acyltransferase) (Homo sapiens)

Lipid-related gene in the LIPID MAPS Proteome Database (LMP001849). Gene ID 9227. UniProt O95237.

Synonyms: LCA14
Alternate names: lecithin retinol acyltransferase
Map Location: 4q32.1
EC Number: 2.3.1.135
Summary: The protein encoded by this gene localizes to the endoplasmic reticulum, where it catalyzes the esterification of all-trans-retinol into all-trans-retinyl ester. This reaction is an important step in vitamin A metabolism in the visual system. Mutations in this gene have been associated with early-onset severe retinal dystrophy and Leber congenital amaurosis 14. Alternative splicing results in multiple transcript variants. [provided by RefSeq, Aug 2014]
Catalytic Activity: Phosphatidylcholine + retinol--[cellular- retinol-binding-protein] = 2-acylglycerophosphocholine + retinyl- ester--[cellular-retinol-binding-protein].
Disease: Leber congenital amaurosis 14 (LCA14) [MIM
Enzyme Regulation: Inhibited by all-trans-retinyl alpha- bromoacetate and N-boc-L-biocytinyl-11-aminoundecane chloro-methyl ketone (BACMK).
Function: Transfers the acyl group from the sn-1 position of phosphatidylcholine to all-trans retinol, producing all-trans retinyl esters. Retinyl esters are storage forms of vitamin A. LRAT plays a critical role in vision. It provides the all-trans retinyl ester substrates for the isomerohydrolase which processes the esters into 11-cis-retinol in the retinal pigment epithelium; due to a membrane-associated alcohol dehydrogenase, 11 cis-retinol is oxidized and converted into 11-cis-retinaldehyde which is the chromophore for rhodopsin and the cone photopigments.
Induction: LRAT activity is up-regulated by dietary vitamin A. Under conditions of vitamin A depletion, LRAT expression in the liver is induced by retinoic acid (By similarity).
Pathway: Cofactor metabolism; retinol metabolism.
Similarity: Belongs to the H-rev107 family.
Subcellular Location: Endoplasmic reticulum membrane {ECO
Tissue Specificity: Hepatic stellate cells and endothelial cells (at protein level). Found at high levels in testis and liver, followed by retinal pigment epithelium, small intestine, prostate, pancreas and colon. Low expression observed in brain. In fetal tissues, expressed in retinal pigment epithelium and liver, and barely in the brain. {ECO
KEGG pathways: Retinol metabolism; Vitamin digestion and absorption
Reactome pathways: Retinoid metabolism and transport
GO function: phosphatidylcholine-retinol O-acyltransferase activity (IEA); retinoic acid binding (IEA); retinol binding (IEA); transferase activity, transferring acyl groups (TAS)
GO process: phototransduction, visible light (TAS); retinoic acid metabolic process (IEA); retinoid metabolic process (TAS); retinol metabolic process (IEA); visual perception (IEA); vitamin A metabolic process (IEA)
GO component: endoplasmic reticulum membrane (TAS); integral component of membrane (IEA); multivesicular body (ISS); perinuclear region of cytoplasm (ISS); rough endoplasmic reticulum (ISS)
Domains: LRAT-like domain